SEC16A: innate immunity interactions
Curated in InnateDB. Organism: Homo sapiens.

RNF2 (RING1B) physically associates with SEC16A (physical association). anti bait coimmunoprecipitation, epithelial cell, prostate gland, PMID 24457600